Pathway: UDP-N-acetyl-alpha-D-glucosamine biosynthesis
Organism: Parasynechococcus marenigrum (strain WH8102)

Class: Nucleotide-sugar biosynthesis

Sub-pathway: N-acetyl-alpha-D-glucosamine 1-phosphate from alpha-D-glucosamine 6-phosphate (route II)
Step 2 of 2: Bifunctional protein GlmU, gene glmU (SYNW1003), UniProt Q7U7I0, EC 2.7.7.23, 2.3.1.157
  alpha-D-glucosamine 1-phosphate + acetyl-CoA = N-acetyl-alpha-D-glucosamine 1-phosphate + CoA + H(+) [RHEA:13725]
  N-acetyl-alpha-D-glucosamine 1-phosphate + UTP + H(+) = UDP-N-acetyl-alpha-D-glucosamine + diphosphate [RHEA:13509]
  Cofactors: Mg(2+)
  Location: Cytoplasm
  Function: Catalyzes the last two sequential reactions in the de novo biosynthetic pathway for UDP-N-acetylglucosamine (UDP-GlcNAc). The C-terminal domain catalyzes the transfer of acetyl group from acetyl coenzyme A to glucosamine-1-phosphate (GlcN-1-P) to produce N-acetylglucosamine-1-phosphate (GlcNAc-1-P), which is converted into UDP-GlcNAc by the transfer of uridine 5-monophosphate (from uridine 5-triphosphate), a reaction catalyzed by the N-terminal domain.
  Evidence for the pathway: by sequence model

Sub-pathway: UDP-N-acetyl-alpha-D-glucosamine from N-acetyl-alpha-D-glucosamine 1-phosphate
Step 1 of 1: Bifunctional protein GlmU, gene glmU (SYNW1003), UniProt Q7U7I0, EC 2.7.7.23, 2.3.1.157
  alpha-D-glucosamine 1-phosphate + acetyl-CoA = N-acetyl-alpha-D-glucosamine 1-phosphate + CoA + H(+) [RHEA:13725]
  N-acetyl-alpha-D-glucosamine 1-phosphate + UTP + H(+) = UDP-N-acetyl-alpha-D-glucosamine + diphosphate [RHEA:13509]
  Cofactors: Mg(2+)
  Location: Cytoplasm
  Evidence for the pathway: by sequence model
